Reaction: 5-Methyltetrahydrofolate + holo-SHMT <-> Enzyme-ligand complex (SABIO-RK)

Escherichia coli: glycine hydroxymethyltransferase (EC 2.1.2.1), glyA (P0A825). Source: Serine hydroxymethyltransferase from Escherichia coli: purification and properties (PMID 3891721).
  - 5-Methyltetrahydrofolate + holo-SHMT => Enzyme-ligand complex; Kd(5-Methyltetrahydrofolate) 0.0001 M